Organism: Yersinia pseudotuberculosis serotype I (strain IP32953)

Member: Anhydro-N-acetylmuramic acid kinase, gene anmK (YPTB2286), UniProt Q66A46, EC 2.7.1.170
  1,6-anhydro-N-acetyl-beta-muramate + ATP + H2O = N-acetyl-D-muramate 6-phosphate + ADP + H(+) [RHEA:24952]
  Function: Catalyzes the specific phosphorylation of 1,6-anhydro-N-acetylmuramic acid (anhMurNAc) with the simultaneous cleavage of the 1,6-anhydro ring, generating MurNAc-6-P. Is required for the utilization of anhMurNAc either imported from the medium or derived from its own cell wall murein, and thus plays a role in cell wall recycling.
  Evidence for the pathway: by sequence model
Member: N-acetylmuramic acid 6-phosphate etherase, gene murQ (YPTB2883), UniProt Q667V7, EC 4.2.1.126
  N-acetyl-D-muramate 6-phosphate + H2O = N-acetyl-D-glucosamine 6-phosphate + (R)-lactate [RHEA:26410]
  Function: Specifically catalyzes the cleavage of the D-lactyl ether substituent of MurNAc 6-phosphate, producing GlcNAc 6-phosphate and D-lactate. Together with AnmK, is also required for the utilization of anhydro-N-acetylmuramic acid (anhMurNAc) either imported from the medium or derived from its own cell wall murein, and thus plays a role in cell wall recycling.
  Evidence for the pathway: by sequence model

Pathway: 1,6-anhydro-N-acetylmuramate degradation (amino-sugar metabolism) in Yersinia pseudotuberculosis serotype I (strain IP32953).
